Molecular Pathways: Sterols and receptor signaling in cancer
Molecular Pathways: Sterols and receptor signaling in cancer. Linara Gabitova, et al. Clin Cancer Res. ;19(23):6344-6350. PMC3859141, F1

A. Activated EGFR and mTOR signaling promotes SREBP-SCAP complex to move to the Golgi where it undergoes cleavage to form an active nuclear SREBP fragment (N, blue diamonds). B. In the nucleus, the nuclear fragment of SREBP (N, blue diamonds) binds to the sterol regulatory element DNA sequences () and induces expression of fatty acid and cholesterol pathway genes and the LDL receptor (LDLR). C. Uptake of exogenous LDL cholesterol is via its binding to LDL receptor. LDLR internalization and degradation in lysosomes and autophagosomes releases free cholesterol (). Under the conditions of excess, cholesterol acts as a negative regulator by binding to SCAP and blocking SREBP processing.

Possible Homo sapiens genes, matched automatically to the figure's text: EGFR, LDLR, MTOR, SCAP
Possible Mus musculus genes, matched automatically to the figure's text: Egfr, Ldlr, Mtor, Scap
